Pathway figure: Relationships among microbiota, gastric cancer, and immunotherapy
Paper: Relationships among microbiota, gastric cancer, and immunotherapy. Yuzhen Li, et al. Front Microbiol. 2022;13:987763. PMC9511979, F2
Text mining of the figure suggests these Homo sapiens genes: UBA6, GC, IFNG, ID2, CD28, CTLA4, APC

Caption: The relationship between microbiota and immunosuppressive of GC. The interaction between TCR and peptide-MCHII on APC and a second costimulatory signal mediated by CD28 can activate T cells, while CTLA4 binds to B7-1 to inhibit the activation of T cells. Binding of PD-L1 on GC cells to PD-I on T cells can also inhibit T cell activation, so blocking the binding can activate T cells. Gastrointestinal bacteria were found to act synergistically. Butyric can induce CD8 + T cells to express ID2 through IL-12 signal transduction, and directly enhance the anti-tumor cytotoxicity of CD8 + T cells. Inosine could enhance ICI efficacy by acting on A2AR on T lymphocytes. It stimulates the phosphorylation of cAMP response element-binding protein (pCREB) through the inosine-A2AR-cAMP-PKA signaling pathway, which can upregulate IL12Rβ2 and IFNγ transcription and promote Th1-cell differentiation and accumulation in the TME. This fig was made by Figdraw. TCR, T cell receptor; MHC, major histocompatibility complex; APC, antigen-presenting cells.
